Ortholog: Ras-related protein Rab-36
KEGG ortholog K07922
Symbol: RAB36

Functional classification:
KEGG Orthology (KO) > Brite Hierarchies > Protein families: signaling and cellular processes > GTP-binding proteins
GTP-binding proteins > Small (monomeric) G-proteins > Rab Family > Rab34/36

Genes in model organisms:
Homo sapiens (human): RAB36
Mus musculus (house mouse): Rab36
Rattus norvegicus (rat): Rab36
Danio rerio (zebrafish): rab36

References:
Mori T et al. Cloning and characterization of a novel Rab-family gene, Rab36, within the region at 22q11.2 that is homozygously deleted in malignant rhabdoid tumors. Biochem Biophys Res Commun 254:594-600 (1999) PMID:9920784
